Pathway: selenocysteinyl-tRNA(Sec) biosynthesis
Organism: Xenopus tropicalis (Western clawed frog) (Silurana tropicalis)

Class: Aminoacyl-tRNA biosynthesis

Sub-pathway: selenocysteinyl-tRNA(Sec) from L-seryl-tRNA(Sec) (archaeal/eukaryal route)
Step 2 of 2: O-phosphoseryl-tRNA(Sec) selenium transferase, gene sepsecs, UniProt Q28EN2, EC 2.9.1.2
  O-phospho-L-seryl-tRNA(Sec) + selenophosphate + H2O = L-selenocysteinyl-tRNA(Sec) + 2 phosphate [RHEA:25041]
  Cofactors: pyridoxal 5'-phosphate
  Location: Cytoplasm
  Evidence for the pathway: by similarity
